S-adenosyl-L-methionine biosynthesis in Geobacillus thermodenitrificans (strain NG80-2)

Class: Amino-acid biosynthesis

Sub-pathway: S-adenosyl-L-methionine from L-methionine
Step 1 of 1: S-adenosylmethionine synthase, gene metK (GTNG_2750), UniProt A4IRZ1, EC 2.5.1.6
  L-methionine + ATP + H2O = S-adenosyl-L-methionine + phosphate + diphosphate [RHEA:21080]
  Cofactors: Mg(2+), K(+)
  Location: Cytoplasm
  Evidence for the pathway: by sequence model
